Pathway figure: iCOS pathway associated with HIV-1 TAR target genesiCOS signaling in T helper cells
Paper: Latent HIV-1 TAR Regulates 7SK-responsive P-TEFb Target Genes and Targets Cellular Immune Responses in the Absence of Tat. Sebastian Eilebrecht, et al. Genomics Proteomics Bioinformatics. 2017 Oct;15(5):313-323. PMC5673678, F4
Possible Homo sapiens genes, matched automatically to the figure's text: CD40, APC, CD86, CD80, ICOS, CD28, RAC1, LCK, GRB2, VAV1, CSK, GAB2, PTEN, PDK1, BAD

Caption: iCOS pathway associated with HIV-1 TAR target genesiCOS signaling in T helper cells. Proteins encoded by genes with up-regulated and down-regulated expression are highlighted in red and green, respectively.
